Pathway: chorismate biosynthesis
Organism: Pneumocystis carinii

Class: Metabolic intermediate biosynthesis

Sub-pathway: chorismate from D-erythrose 4-phosphate and phosphoenolpyruvate
Step 2 of 7: Pentafunctional AROM polypeptide, gene arom, UniProt Q12659, EC 4.2.3.4, 2.5.1.19, 2.7.1.71, 4.2.1.10, 1.1.1.25
  7-phospho-2-dehydro-3-deoxy-D-arabino-heptonate = 3-dehydroquinate + phosphate [RHEA:21968]
  3-dehydroquinate = 3-dehydroshikimate + H2O [RHEA:21096]
  shikimate + NADP(+) = 3-dehydroshikimate + NADPH + H(+) [RHEA:17737]
  shikimate + ATP = 3-phosphoshikimate + ADP + H(+) [RHEA:13121]
  3-phosphoshikimate + phosphoenolpyruvate = 5-O-(1-carboxyvinyl)-3-phosphoshikimate + phosphate [RHEA:21256]
  Cofactors: Zn(2+)
  Location: Cytoplasm
  Function: The AROM polypeptide catalyzes 5 consecutive enzymatic reactions in prechorismate polyaromatic amino acid biosynthesis.
  Evidence for the pathway: by sequence model
Step 3 of 7: Pentafunctional AROM polypeptide, gene arom, UniProt Q12659, EC 4.2.3.4, 2.5.1.19, 2.7.1.71, 4.2.1.10, 1.1.1.25
  7-phospho-2-dehydro-3-deoxy-D-arabino-heptonate = 3-dehydroquinate + phosphate [RHEA:21968]
  3-dehydroquinate = 3-dehydroshikimate + H2O [RHEA:21096]
  shikimate + NADP(+) = 3-dehydroshikimate + NADPH + H(+) [RHEA:17737]
  shikimate + ATP = 3-phosphoshikimate + ADP + H(+) [RHEA:13121]
  3-phosphoshikimate + phosphoenolpyruvate = 5-O-(1-carboxyvinyl)-3-phosphoshikimate + phosphate [RHEA:21256]
  Cofactors: Zn(2+)
  Location: Cytoplasm
  Function: The AROM polypeptide catalyzes 5 consecutive enzymatic reactions in prechorismate polyaromatic amino acid biosynthesis.
  Evidence for the pathway: by sequence model
Step 4 of 7: Pentafunctional AROM polypeptide, gene arom, UniProt Q12659, EC 4.2.3.4, 2.5.1.19, 2.7.1.71, 4.2.1.10, 1.1.1.25
  7-phospho-2-dehydro-3-deoxy-D-arabino-heptonate = 3-dehydroquinate + phosphate [RHEA:21968]
  3-dehydroquinate = 3-dehydroshikimate + H2O [RHEA:21096]
  shikimate + NADP(+) = 3-dehydroshikimate + NADPH + H(+) [RHEA:17737]
  shikimate + ATP = 3-phosphoshikimate + ADP + H(+) [RHEA:13121]
  3-phosphoshikimate + phosphoenolpyruvate = 5-O-(1-carboxyvinyl)-3-phosphoshikimate + phosphate [RHEA:21256]
  Cofactors: Zn(2+)
  Location: Cytoplasm
  Evidence for the pathway: by sequence model
Step 5 of 7: Pentafunctional AROM polypeptide, gene arom, UniProt Q12659, EC 4.2.3.4, 2.5.1.19, 2.7.1.71, 4.2.1.10, 1.1.1.25
  7-phospho-2-dehydro-3-deoxy-D-arabino-heptonate = 3-dehydroquinate + phosphate [RHEA:21968]
  3-dehydroquinate = 3-dehydroshikimate + H2O [RHEA:21096]
  shikimate + NADP(+) = 3-dehydroshikimate + NADPH + H(+) [RHEA:17737]
  shikimate + ATP = 3-phosphoshikimate + ADP + H(+) [RHEA:13121]
  3-phosphoshikimate + phosphoenolpyruvate = 5-O-(1-carboxyvinyl)-3-phosphoshikimate + phosphate [RHEA:21256]
  Cofactors: Zn(2+)
  Location: Cytoplasm
  Evidence for the pathway: by sequence model
Step 6 of 7: Pentafunctional AROM polypeptide, gene arom, UniProt Q12659, EC 4.2.3.4, 2.5.1.19, 2.7.1.71, 4.2.1.10, 1.1.1.25
  7-phospho-2-dehydro-3-deoxy-D-arabino-heptonate = 3-dehydroquinate + phosphate [RHEA:21968]
  3-dehydroquinate = 3-dehydroshikimate + H2O [RHEA:21096]
  shikimate + NADP(+) = 3-dehydroshikimate + NADPH + H(+) [RHEA:17737]
  shikimate + ATP = 3-phosphoshikimate + ADP + H(+) [RHEA:13121]
  3-phosphoshikimate + phosphoenolpyruvate = 5-O-(1-carboxyvinyl)-3-phosphoshikimate + phosphate [RHEA:21256]
  Cofactors: Zn(2+)
  Location: Cytoplasm
  Function: The AROM polypeptide catalyzes 5 consecutive enzymatic reactions in prechorismate polyaromatic amino acid biosynthesis.
  Evidence for the pathway: by sequence model
